Organism: Delftia acidovorans (Pseudomonas acidovorans) (Comamonas acidovorans)

Member: Chlorocatechol 1,2-dioxygenase 2, UniProt P83116, EC 1.13.11.-
  3,5-dichlorocatechol + O2 = (2E,4E)-2,4-dichloromuconate + 2 H(+) [RHEA:48572] PMID:12213933
  3-chlorocatechol + O2 = (2E,4Z)-2-chloromuconate + 2 H(+) [RHEA:48568]
  3,4-dichlorocatechol + O2 = (2Z,4Z)-2,3-dichloromuconate + 2 H(+) [RHEA:48980]
  3,6-dichlorocatechol + O2 = (2E,4E)-2,5-dichloromuconate + H(+) [RHEA:35055]
  3,4,6-trichlorocatechol + O2 = (2Z,4E)-2,3,5-trichloromuconate + H(+) [RHEA:51880]
  Cofactors: Fe(3+)
  Evidence for the pathway: curator inference (PMID:12213933)
Member: (R)-phenoxypropionate/alpha-ketoglutarate-dioxygenase, gene rdpA, UniProt P83310, EC 1.14.11.44
  (R)-2-(4-chloro-2-methylphenoxy)propanoate + 2-oxoglutarate + O2 = 2-methyl-4-chlorophenol + pyruvate + succinate + CO2 [RHEA:37815]
  (R)-(2,4-dichlorophenoxy)propanoate + 2-oxoglutarate + O2 = 2,4-dichlorophenol + pyruvate + succinate + CO2 [RHEA:37823]
  Cofactors: Fe cation, L-ascorbate
  Regulation: Inhibited by divalent cations, most significantly by copper and nickel, and by diethylpyrocarbonate (DEPC).
  Function: Involved in the degradation of the phenoxypropionate herbicides. Catalyzes the enantiospecific cleavage of the ether bond in the herbicid R-dichlorprop ((R)-2-(2,4-dichlorophenoxy)propionate)(R-2,4-DP) and R-mecoprop ((R)-2-(4-chloro-2-methylphenoxy)propionate)(R-2,4-MCPP). It can also accept (RS)-2-(2,4,5-trichlorophenoxy)propionate, (RS)-2-(4-chlorophenoxy)propionate, (RS)-2-(m-chlorophenoxy)propionate, however it can only accept 2-oxoglutarate as oxygen acceptor.
  Evidence for the pathway: curator inference
Member: (S)-phenoxypropionate/alpha-ketoglutarate-dioxygenase, gene sdpA, UniProt P83309, EC 1.14.11.43
  (S)-2-(4-chloro-2-methylphenoxy)propanoate + 2-oxoglutarate + O2 = 2-methyl-4-chlorophenol + pyruvate + succinate + CO2 [RHEA:37831]
  (S)-(2,4-dichlorophenoxy)propanoate + 2-oxoglutarate + O2 = 2,4-dichlorophenol + pyruvate + succinate + CO2 [RHEA:37827]
  Cofactors: Fe cation, L-ascorbate
  Regulation: Inhibited by divalent cations, most significantly by copper and nickel, and by diethylpyrocarbonate (DEPC).
  Function: Involved in the degradation of the phenoxypropionate herbicides. Catalyzes the enantiospecific cleavage of the ether bond in the herbicid S-dichlorprop ((S)-2-(2,4-dichlorophenoxy)propionate)(S-2,4-DP) and S-mecoprop ((S)-2-(4-chloro-2-methylphenoxy)propionate)(S-2,4-MCPP). It can also accept (RS)-2-(4-chlorophenoxy)propionate, (RS)-2-(m-chlorophenoxy)propionate and phenoxyacetate derivatives such as 2,4-dichlorophenoxyacetate (2,4-D), however it can only accept 2-oxoglutarate as oxygen acceptor.
  Evidence for the pathway: curator inference
Member: Chlorocatechol 1,2-dioxygenase 1, gene tfdC, UniProt P83115, EC 1.13.11.-
  3,5-dichlorocatechol + O2 = (2E,4E)-2,4-dichloromuconate + 2 H(+) [RHEA:48572] PMID:12213933
  3-chlorocatechol + O2 = (2E,4Z)-2-chloromuconate + 2 H(+) [RHEA:48568]
  3,4-dichlorocatechol + O2 = (2Z,4Z)-2,3-dichloromuconate + 2 H(+) [RHEA:48980]
  3,6-dichlorocatechol + O2 = (2E,4E)-2,5-dichloromuconate + H(+) [RHEA:35055]
  3,4,6-trichlorocatechol + O2 = (2Z,4E)-2,3,5-trichloromuconate + H(+) [RHEA:51880]
  Cofactors: Fe(3+)
  Function: Chlorocatechol 1,2-dioxygenase that catalyzes a key step in the degradation of chlorinated benzenes, a process that proceeds via chlorocatechol intermediates. Displays broad substrate specificity. Preferentially cleaves 3-chlorocatechol and 3,4-dichlorocatechol, but shows lower activity on 3,5-dichlorocatechol, 3,6-dichlorocatechol and 3,4,6-trichlorocatechol, in vitro.
  Evidence for the pathway: curator inference (PMID:12213933)

Pathway: 2-(2,4-dichlorophenoxy)propanoate degradation (xenobiotic degradation) in Delftia acidovorans (Pseudomonas acidovorans) (Comamonas acidovorans).
